Reaction: NADP+ + (R)-2,3-Dihydroxy-3-methylbutanoate <-> H+ + NADPH + (R)-3-Hydroxy-3-methyl-2-oxobutanoate (SABIO-RK)